Organism: Homo sapiens
Source: CollecTRI
Content: signed transcription factor to target gene interactions collected from curated and text-mined resources

Targets with no sign in the literature, counted as activated by default (30):
- ACHE (acetylcholinesterase (Yt blood group)): ExTRI; PMID 11373277, 16036112
- TFAP2A (transcription factor AP-2 alpha): ExTRI; PMID 11373277
- CLDN7 (claudin 7): ExTRI; PMID 19277896
- BIK (BCL2 interacting killer): ExTRI; PMID 19798104
- HEY1 (hes related family bHLH transcription factor with YRPW motif 1): ExTRI; PMID 16287852
- AXIN2 (axin 2): ExTRI; PMID 12711682
- PTEN (phosphatase and tensin homolog): ExTRI; PMID 23264848
- VDR (vitamin D receptor): ExTRI; PMID 18485278
- UPK2 (uroplakin 2): ExTRI; PMID 19494835
- HP (haptoglobin): ExTRI; PMID 18676825
- UBE2D3 (ubiquitin conjugating enzyme E2 D3): ExTRI; PMID 21044962
- BAX (BCL2 associated X, apoptosis regulator): ExTRI; PMID 19136938, 23291169
- TAT (tyrosine aminotransferase): ExTRI; PMID 9445391
- INS (insulin): ExTRI; PMID 24732800
- BDNF (brain derived neurotrophic factor): ExTRI; PMID 20126541
- MIR21 (microRNA 21): ExTRI; PMID 22614019
- RB1 (RB transcriptional corepressor 1): ExTRI; PMID 16581787
- NOS1 (nitric oxide synthase 1): ExTRI; PMID 12769861
- CALCA (calcitonin related polypeptide alpha): ExTRI; PMID 18676825
- KRT5 (keratin 5): ExTRI; PMID 24280726
- ATM (ATM serine/threonine kinase): ExTRI; PMID 22832221
- TNFRSF11A (TNF receptor superfamily member 11a): ExTRI; PMID 11373277
- SMYD1 (SET and MYND domain containing 1): ExTRI; PMID 19162039
- CDH1 (cadherin 1): ExTRI; PMID 10949939, 12714599, 12769861, 17379597, 18524818, 21315774
- TIAM1 (TIAM Rac1 associated GEF 1): ExTRI; PMID 23264848
- ANGPT1 (angiopoietin 1): ExTRI; PMID 16843262
- SMAD7 (SMAD family member 7): ExTRI; PMID 15849193
- CDKN2A (cyclin dependent kinase inhibitor 2A): ExTRI; PMID 18676825, 19798104, 23303449
- OGA (O-GlcNAcase): ExTRI; PMID 15834423
- ABCB1 (ATP binding cassette subfamily B member 1): ExTRI; PMID 17662696

Transcription factor: GRHL3 (grainyhead like transcription factor 3)
